Reaction: GDP-4-dehydro-alpha-D-rhamnose + 3 H(+) + NADPH = GDP-L-fucose + NADP(+)
Mass and charge balanced.
Compounds:
- GDP-4-dehydro-alpha-D-rhamnose (MNXM1104155; chebi:57964), C16H21N5O15P2, charge -2, SMILES C[C@H]1O[C@H](OP(=O)([O-])OP(=O)([O-])OC[C@H]2O[C@@H](N3C=NC4=C3N=C(N)NC4=O)[C@H](O)[C@@H]2O)[C@@H](O)[C@@H](O)C1=O
- H(+) (MNXM1; mnx:PROTON), H, charge 1, SMILES [H+]
- NADPH (MNXM738702; chebi:57783), C21H26N7O17P3, charge -4, SMILES NC(=O)C1=CN([C@@H]2O[C@H](COP(=O)([O-])OP(=O)([O-])OC[C@H]3O[C@@H](N4C=NC5=C4N=CN=C5N)[C@H](OP(=O)([O-])[O-])[C@@H]3O)[C@@H](O)[C@H]2O)C=CC1
- GDP-L-fucose (MNXM1364175; chebi:17009), C16H25N5O15P2, charge 0, SMILES C[C@@H]1OC(OP(=O)(O)OP(=O)(O)OC[C@H]2O[C@@H](N3C=NC4=C3N=C(N)NC4=O)[C@H](O)[C@@H]2O)[C@@H](O)[C@H](O)[C@@H]1O
- NADP(+) (MNXM5; chebi:58349), C21H25N7O17P3, charge -3, SMILES NC(=O)C1=CC=C[N+]([C@@H]2O[C@H](COP(=O)([O-])OP(=O)([O-])OC[C@H]3O[C@@H](N4C=NC5=C4N=CN=C5N)[C@H](OP(=O)([O-])[O-])[C@@H]3O)[C@@H](O)[C@H]2O)=C1

The same reaction in each source database:
- BiGG: GDP-L-fucose + Nicotinamide adenine dinucleotide phosphate = GDP-4-dehydro-6-deoxy-D-mannose + H+ + Nicotinamide adenine dinucleotide phosphate - reduced
- SABIO-RK: NADP+ + GDP-L-fucose = H+ + NADPH + GDP-4-dehydro-D-rhamnose
- ModelSEED: NADP + GUANOSINE_DIPHOSPHATE_FUCOSE = NADPH + H+ + GDP-4-dehydro-D-rhamnose
- VMH: h + Nicotinamide adenine dinucleotide phosphate - reduced + GDP-4-dehydro-6-deoxy-alpha-D-mannose(2-) => Nicotinamide adenine dinucleotide phosphate + GDP-L-fucose(2-)

Names: GDP-L-fucose synthase; GDP-4-keto-6-deoxy-D-mannose-3,5-epimerase-4-reductase; 1.1.1.271-RXN.c; GDP-L-fucose:NADP+ 4-oxidoreductase (3,5-epimerizing)
EC numbers: 1.1.1.271 (GDP-L-fucose synthase)
Source identifiers: BiGG GFUCS, SABIO-RK 9227, ModelSEED rxn16880, VMH GFUCS
MetaNetX MNXR198693
